Organism: Homo sapiens

Complexes listed under this subunit:
1. Collagen type XVIII trimer: [this subunit] x4 [ComplexPortal, PDB; PMID 17876790, 14755292, 1916105; PDB:3hsh, PDB:1BNL, PDB:1bnl]

Subunit: COL18A1